phosphatidyl-N-methylethanolamine N-methyltransferase
Rhea reaction RHEA:32739

Enzyme classification: EC 2.1.1.71, phosphatidyl-N-methylethanolamine N-methyltransferase
Equation: a 1,2-diacyl-sn-glycero-3-phospho-N,N-dimethylethanolamine + S-adenosyl-L-methionine = a 1,2-diacyl-sn-glycero-3-phosphocholine + S-adenosyl-L-homocysteine + H(+)
Left side:
- a 1,2-diacyl-sn-glycero-3-phospho-N,N-dimethylethanolamine [1,2-diacyl-sn-glycero-3-phospho-N,N-dimethylethanolamine zwitterion]: CHEBI:64572; formula C9H16NO8PR2, charge 0; SMILES [1*]C(=O)OC[C@H](COP(=O)([O-])OCC[NH+](C)C)OC([2*])=O
- S-adenosyl-L-methionine [S-adenosyl-L-methionine zwitterion]: CHEBI:59789; formula C15H23N6O5S, charge 1; SMILES C[S+](CC[C@H]([NH3+])C(=O)[O-])C[C@H]1O[C@@H](n2cnc3c(N)ncnc32)[C@H](O)[C@@H]1O
Right side:
- a 1,2-diacyl-sn-glycero-3-phosphocholine [1,2-diacyl-sn-glycero-3-phosphocholine]: CHEBI:57643; formula C10H18NO8PR2, charge 0; SMILES [1*]C(=O)OC[C@H](COP(=O)([O-])OCC[N+](C)(C)C)OC([2*])=O
- S-adenosyl-L-homocysteine [S-adenosyl-L-homocysteine zwitterion]: CHEBI:57856; formula C14H20N6O5S, charge 0; SMILES Nc1ncnc2c1ncn2[C@@H]1O[C@H](CSCC[C@H]([NH3+])C(=O)[O-])[C@@H](O)[C@H]1O
- H(+) [hydron]: CHEBI:15378; formula H, charge 1; SMILES [H+]
Reaction SMILES (left to right): [1*]C(=O)OC[C@H](COP(=O)([O-])OCC[NH+](C)C)OC([2*])=O.C[S+](CC[C@H]([NH3+])C(=O)[O-])C[C@H]1O[C@@H](N2C=NC3=C2N=CN=C3N)[C@H](O)[C@@H]1O>>[1*]C(=O)OC[C@]([H])(COP(=O)([O-])OCC[N+](C)(C)C)OC([2*])=O.NC1=NC=NC2=C1N=CN2[C@@H]1O[C@H](CSCC[C@H]([NH3+])C(=O)[O-])[C@@H](O)[C@H]1O.[H+]
Status: approved, chemically balanced.
Gene Ontology function: GO:0000773 phosphatidyl-N-methylethanolamine N-methyltransferase activity
Cross-references: MetaCyc RXN4FS-2; KEGG R01320
General form of 4 reaction(s):
- 1,2-di-(9Z-octadecenoyl)-sn-glycero-3-phospho-N,N-dimethylethanolamine + S-adenosyl-L-methionine = 1,2-di-(9Z-octadecenoyl)-sn-glycero-3-phosphocholine + S-adenosyl-L-homocysteine + H(+) (RHEA:70623)
- 1,2-di-(9Z,12Z-octadecadienoyl)-sn-glycero-3-phospho-N,N-dimethylethanolamine + S-adenosyl-L-methionine = 1,2-di-(9Z,12Z-octadecadienoyl)-sn-glycero-3-phosphocholine + S-adenosyl-L-homocysteine + H(+) (RHEA:70747)
- 1,2-di-(9Z,12Z,15Z-octadecatrienoyl)-sn-glycero-3-phospho-N,N-dimethylethanolamine + S-adenosyl-L-methionine = 1,2-di-(9Z,12Z,15Z-octadecatrienoyl)-sn-glycero-3-phosphocholine + S-adenosyl-L-homocysteine + H(+) (RHEA:70759)
- 1-hexadecanoyl-2-(4Z,7Z,10Z,13Z,16Z,19Z-docosahexaenoyl)-sn-glycero-3-phospho-N,N-dimethylethanolamine + S-adenosyl-L-methionine = 1-hexadecanoyl-2-(4Z,7Z,10Z,13Z,16Z,19Z-docosahexaenoyl)-sn-glycero-3-phosphocholine + S-adenosyl-L-homocysteine + H(+) (RHEA:70771)

Enzymes curated in Swiss-Prot (11 proteins, 10 organisms):
- Neurospora crassa (strain ATCC 24698 / 74-OR23-1A / CBS 708.71 / DSM 1257 / FGSC 987): chol-2, Phosphatidyl-N-methylethanolamine N-methyltransferase (Q7S5W9; experimental; PMID:6060457)
- Saccharomyces cerevisiae (strain ATCC 204508 / S288c) (Baker's yeast): OPI3, Phosphatidyl-N-methylethanolamine N-methyltransferase (P05375; experimental; PMID:2198947, PMID:22001639, PMID:2445736, PMID:2684666)
- Arabidopsis thaliana (Mouse-ear cress): PLMT, Phosphatidyl-N-methylethanolamine N-methyltransferase (Q9SAH5; by sequence model)
- Aspergillus nidulans (strain FGSC A4 / ATCC 38163 / CBS 112.46 / NRRL 194 / M139) (Emericella nidulans): choC, Phosphatidyl-N-methylethanolamine N-methyltransferase (C8VRV0; by sequence model)
- Bos taurus (Bovine): PEMT, Phosphatidylethanolamine N-methyltransferase (Q7YRH6; by sequence model)
- Dictyostelium discoideum (Social amoeba): pemtB, Phosphatidylethanolamine N-methyltransferase B (Q54H80; by sequence model); pemtA, Phosphatidylethanolamine N-methyltransferase A (Q54SD5; by sequence model)
- Homo sapiens (Human): PEMT, Phosphatidylethanolamine N-methyltransferase (Q9UBM1; physiological direction left-to-right; curator inference; PMID:12431977, PMID:15927961, PMID:20860552)
- Mus musculus (Mouse): Pemt, Phosphatidylethanolamine N-methyltransferase (Q61907; physiological direction left-to-right; curator inference; PMID:9371769)
- Rattus norvegicus (Rat): Pemt, Phosphatidylethanolamine N-methyltransferase (Q08388; physiological direction left-to-right; curator inference; PMID:3182818, PMID:3680298, PMID:8344945)
- Schizosaccharomyces pombe (strain 972 / ATCC 24843) (Fission yeast): cho1, Phosphatidyl-N-methylethanolamine N-methyltransferase (O74827; curator inference; PMID:9755189)

Literature: PMID:16681378, PMID:3680298, PMID:2445736
